Ortholog: Ner family transcriptional regulator
KEGG ortholog K07724
Symbol: ner, nlp, sfsB

[Functional classification]
- KEGG Orthology (KO) > Brite Hierarchies > Protein families: genetic information processing > Transcription factors
- Transcription factors > Prokaryotic type > Helix-turn-helix > Other families

[Genes in model organisms]
- Escherichia coli K-12 MG1655: sfsB

[Cross-references]
- COG: COG3423

[References]
- Autexier C and DuBow MS. The Escherichia coli Mu/D108 phage ner homologue gene (nlp) is transcribed and evolutionarily conserved among the Enterobacteriaceae. Gene 114:13-8 (1992) PMID:1534062
